Lagging Strand Synthesis

Organism: Homo sapiens
Source: Reactome R-HSA-69186

Due to the antiparallel nature of DNA, DNA polymerization is unidirectional, and one strand is synthesized discontinuously. This strand is called the lagging strand. Although the polymerase switching on the lagging strand is very similar to that on the leading strand, the processive synthesis on the two strands proceeds quite differently. Short DNA fragments, about 100 bases long, called Okazaki fragments are synthesized on the RNA-DNA primers first. Strand-displacement synthesis occurs, whereby the primer-containing 5'-terminus of the adjacent Okazaki fragment is folded into a single-stranded flap structure. This flap structure is removed by endonucleases, and the adjacent Okazaki fragments are joined by DNA ligase.
Evidence (PubMed): 9081985

Parent pathway: DNA strand elongation
Child pathways:
- Polymerase switching (followed by: Processive synthesis on the lagging strand)
- Processive synthesis on the lagging strand

Genes (sub-pathways included) (20): DNA2, FEN1, LIG1, PCNA, POLA1, POLA2, POLD1, POLD2, POLD3, POLD4, PRIM1, PRIM2, RFC1, RFC2, RFC3, RFC4, RFC5, RPA1, RPA2, RPA3